MetaCyc pathway: superpathway of bitter acids biosynthesis

20 reactions in ModelSEED biochemistry, ordered through shared intermediates.

1. rxn41914 | unnamed reaction | ATP + CoA + Isovaleric acid <=> PPi + AMP + Isovaleryl-CoA | EC 6.2.1.1; dG'0 -2.8 +/- 0.4 kcal/mol (eQuilibrator)
2. rxn03637 | Isovaleryl-CoA:malonyl-CoA acyltransferase | 3 H+ + 3 Malonyl-CoA + Isovaleryl-CoA => 4 CoA + 3 CO2 + 3-Methyl-1-(2,4,6-trihydroxyphenyl)butan-1-one | EC 2.3.1.156
3. rxn24458 | RXN-7811.c | DMAPP + 3-Methyl-1-(2,4,6-trihydroxyphenyl)butan-1-one => PPi + 4-prenylphlorisovalerophenone | EC 2.5.1.-
4. rxn24457 | RXN-7810.c | DMAPP + 4-prenylphlorisovalerophenone => PPi + deoxyhumulone | EC 2.5.1.-, 2.5.1.137
5. rxn24455 | RXN-7807.c | O2 + H+ + deoxyhumulone => H2O + Humulone
6. rxn43693 | unnamed reaction | ATP + CoA + Isobutyrate <=> PPi + AMP + Isobutyryl-CoA | dG'0 -2.8 +/- 0.4 kcal/mol (eQuilibrator)
7. rxn24454 | RXN-7805.c | 3 H+ + 3 Malonyl-CoA + Isobutyryl-CoA => 4 CoA + 3 CO2 + Phlorisobutyrophenone | EC 2.3.1.156
8. rxn24459 | RXN-7812.c | DMAPP + Phlorisobutyrophenone => PPi + 4-prenylphlorisobutyrophenone | EC 2.5.1.-
9. rxn24460 | RXN-7813.c | DMAPP + 4-prenylphlorisobutyrophenone => PPi + deoxycohumulone | EC 2.5.1.-
10. rxn24456 | RXN-7809.c | O2 + H+ + deoxycohumulone => H2O + cohumulone
11. rxn48520 | unnamed reaction | ATP + CoA + 2-Methylbutyrate <=> PPi + AMP + 2-Methylbutyryl-CoA | dG'0 -2.8 +/- 0.4 kcal/mol (eQuilibrator)
12. rxn46188 | unnamed reaction | 3 H+ + 3 Malonyl-CoA + 2-Methylbutyryl-CoA => 4 CoA + 3 CO2 + Multifidol
13. rxn41210 | unnamed reaction | DMAPP + Multifidol => PPi + 4-prenylphlormethylbutanophenone | EC 2.5.1.136
14. rxn48307 | unnamed reaction | DMAPP + 4-prenylphlormethylbutanophenone => PPi + 4,6--diprenylphlormethylbutanophenone
15. rxn42334 | unnamed reaction | O2 + Donor-H2 + 4,6--diprenylphlormethylbutanophenone <=> H2O + Acceptor + adhumulone | EC 1.14.99.M4
16. rxn41812 | unnamed reaction | DMAPP + deoxycohumulone => PPi + H+ + colupulone
17. rxn43670 | unnamed reaction | O2 + deoxycohumulone + Donor-H2 <=> H2O + Acceptor + cohumulone
18. rxn47136 | unnamed reaction | DMAPP + deoxyhumulone => PPi + H+ + Lupulone
19. rxn47263 | unnamed reaction | O2 + deoxyhumulone + Donor-H2 <=> H2O + Humulone + Acceptor
20. rxn47744 | unnamed reaction | DMAPP + 4,6--diprenylphlormethylbutanophenone => PPi + H+ + adlupulone

Classes: Terpenophenolic Biosynthesis; Metabolic Clusters; Secondary Metabolite Biosynthesis

Contains: adlupulone and adhumulone biosynthesis; colupulone and cohumulone biosynthesis; lupulone and humulone biosynthesis